sulfur reduction II (via polysulfide) (MetaCyc pathway; reactions matched in BKMS-react)

1. Hydrogen + Polysulfide(n) <=> Hydrogen sulfide + Polysulfide(n-1)
   enzyme: sulfhydrogenase (EC 1.12.98.4)
   note: natural substrates, generic, polymer
   ids: MetaCyc RXN-8269
2. sulfur(0) + hydrosulfide = polysulfide + H+
   enzyme: no enzyme assigned
   note: natural substrates, generic, polymer
   ids: MetaCyc RXN-8380
Gene names in square brackets are Swiss-Prot proteins with that EC number.